Ino80d: innate immunity interactions
Curated in InnateDB. Organism: Mus musculus.

- Zfp322a interacts with Ino80d (physical association; Ino80d dna). chromatin immunoprecipitation array, embryonic stem cell line, PMID 24552459